# Coarse Tremor
Organism: Homo sapiens
Source: DisGeNet, disease

Members (9):
ACHE, ADORA2A, ADRB2, ATP7A, CHRM4, CYP2D6, HTR1A, SCN8A, TRH